Reaction catalysed:
- (E)-ferulate + ATP + CoA = (E)-feruloyl-CoA + ADP + phosphate
- (E)-ferulate + ATP + CoA = (E)-feruloyl-CoA + AMP + diphosphate
Rhea reactions: (E)-ferulate + ATP + CoA = (E)-feruloyl-CoA + ADP + phosphate (RHEA:19389); (E)-ferulate + ATP + CoA = (E)-feruloyl-CoA + AMP + diphosphate (RHEA:36251)
Cofactors recorded on its proteins: Mg(2+) (11)
Pathways recorded on its proteins:
- Phytoalexin biosynthesis; 3,4',5-trihydroxystilbene biosynthesis; 3,4',5-trihydroxystilbene from trans-4-coumarate (9)
- Antibiotic biosynthesis; penicillin G biosynthesis (1)

Swiss-Prot proteins (13 in 7 organisms):
- Amycolatopsis sp: fcs (Q9EY88)
- Arabidopsis thaliana (Mouse-ear cress): 4CL1 (Q42524), 4CL3 (Q9S777), 4CL4 (Q9LU36)
- Nicotiana tabacum (Common tobacco): 4CL2 (O24146)
- Oryza sativa subsp. japonica (Rice): 4CL1 (P17814), 4CL2 (Q42982), 4CL3 (Q6ETN3), 4CL4 (Q67W82), 4CL5 (Q6ZAC1)
- Penicillium rubens (strain ATCC 28089 / DSM 1075 / NRRL 1951 / Wisconsin 54-1255) (Penicillium chrysogenum): phl (B6HVC6)
- Streptomyces sp: fcs (S5M744)
- Unknown prokaryotic organism: FCS1 (A0A2P1BT06)

This is EC 6.2.1.34, trans-feruloyl-CoA synthase.
Other names: trans-feruloyl-CoA synthetase
Class: Ligases (EC 6.-.-.-) > Forming carbon-sulfur bonds (EC 6.2.-.-) > Acid--thiol ligases (EC 6.2.1.-)
Comments:
- It has not yet been established whether AMP + diphosphate or ADP + phosphate are formed in this reaction.
